4-(Dimethylamino)phenylazoxybenzene (cpd02633) in ModelSEED biochemistry

formula C14H15N3O, charge 0, mass 241.0; SMILES CN(C)c1ccc(/N=[N+](\[O-])c2ccccc2)cc1; InChIKey AVLLFBZLCFQWSX-ICFOKQHNSA-N

Synonyms: 1-[4-(dimethylamino)phenyl]-2-phenyldiazene 2-oxide; N,N-dimethyl-4-(phenyl-ONN-azoxy)aniline

KEGG C04291; MetaCyc 4-DIMETHYLAMINOPHENYLAZOXYBENZENE; ChEBI 17467

Consumed in:
- NADPH + H+ + 4-(Dimethylamino)phenylazoxybenzene => H2O + NADP + Methyl yellow (rxn02995, EC 1.7.1.11)
- NADPH + H+ + 4-(Dimethylamino)phenylazoxybenzene => H2O + NADP + 4-(dimethylamino)azobenzene (rxn49304)